Equation: protodeoxyviolaceinate + NADPH + 2 O2 + 2 H(+) = proviolacein + CO2 + NADP(+) + 2 H2O
Left side:
- protodeoxyviolaceinate: CHEBI:90907; formula C21H14N3O2, charge -1; SMILES O=C([O-])c1[nH]c(-c2c[nH]c3ccccc23)cc1-c1c[nH]c2ccccc12
- NADPH [NADPH(4−)]: CHEBI:57783; formula C21H26N7O17P3, charge -4; SMILES NC(=O)C1=CN([C@@H]2O[C@H](COP(=O)([O-])OP(=O)([O-])OC[C@H]3O[C@@H](n4cnc5c(N)ncnc54)[C@H](OP(=O)([O-])[O-])[C@@H]3O)[C@@H](O)[C@H]2O)C=CC1
- 2 x O2 [dioxygen]: CHEBI:15379; formula O2, charge 0; SMILES O=O
- 2 x H(+) [hydron]: CHEBI:15378; formula H, charge 1; SMILES [H+]
Right side:
- proviolacein: CHEBI:131916; formula C20H13N3O2, charge 0; SMILES O=C1N=C(c2c[nH]c3ccc(O)cc23)C=C1c1c[nH]c2ccccc12
- CO2 [carbon dioxide]: CHEBI:16526; formula CO2, charge 0; SMILES O=C=O
- NADP(+) [NADP(3−)]: CHEBI:58349; formula C21H25N7O17P3, charge -3; SMILES NC(=O)c1ccc[n+]([C@@H]2O[C@H](COP(=O)([O-])OP(=O)([O-])OC[C@H]3O[C@@H](n4cnc5c(N)ncnc54)[C@H](OP(=O)([O-])[O-])[C@@H]3O)[C@@H](O)[C@H]2O)c1
- 2 x H2O [water]: CHEBI:15377; formula H2O, charge 0; SMILES O
Reaction SMILES (left to right): O=C([O-])C1=C(C2=CNC3=C2C=CC=C3)C=C(C2=CNC3=C2C=CC=C3)N1.NC(=O)C1=CN([C@@H]2O[C@H](COP(=O)([O-])OP(=O)([O-])OC[C@H]3O[C@@H](N4C=NC5=C4N=CN=C5N)[C@H](OP(=O)([O-])[O-])[C@@H]3O)[C@@H](O)[C@H]2O)C=CC1.O=O.O=O.[H+].[H+]>>O=C1N=C(C2=CNC3=CC=C(O)C=C32)C=C1C1=CNC2=CC=CC=C21.O=C=O.NC(=O)C1=CC=C[N+]([C@@H]2O[C@H](COP(=O)([O-])OP(=O)([O-])OC[C@H]3O[C@@H](N4C=NC5=C4N=CN=C5N)[C@H](OP(=O)([O-])[O-])[C@@H]3O)[C@@H](O)[C@H]2O)=C1.[H]O[H].[H]O[H]
Status: approved, chemically balanced.

Literature: PMID:21779844, PMID:17176066, PMID:17925955

Enzyme classification: EC 1.14.13.217, protodeoxyviolaceinate monooxygenase
Comment: Multi-step reaction: RHEA:49124 and RHEA:49756.
Rhea entry RHEA:49748.
